OTUB1 (OTU domain, ubiquitin aldehyde binding 1)
Signalling relations curated in SPIKE. Organism: Homo sapiens.

Downstream: OTUB1 inhibits (-) TRAF3 by deubiqitination [Li 2010, PMID 19996094]
Downstream: OTUB1 inhibits (-) TRAF6 by deubiqitination [Li 2010, PMID 19996094]
Downstream: OTUB1 inhibits (-) UBE2N by physical interaction [Blackford 2011, PMID 21130715]
Downstream: OTUB1 inhibits (-) RNF168 by indirect. OTUB1 targets UBC13 to inhibit RNF168 [Blackford 2011, PMID 21130715]
Interacts with: PRKAB1 (IP) [PMID 17353931]; IKBKE (IP) [PMID 17353931]; CNOT8 (IP) [PMID 17353931]; SMAD9 (IP) [PMID 15231748, 16189514]; ATG5 (IP) [PMID 17353931]; KLHL8 (IP) [PMID 16713569]; UBC [PMID 11689694]; UBE2D1 (Y2H) [PMID 19549727]; UBE2D2 (Y2H) [PMID 19549727]; UBE2D3 (Y2H) [PMID 19549727]; UBE2E1 (Y2H) [PMID 19549727]